Colforsin
Gallus gallus, Comparative Toxicogenomics Database, MeSH D005576

Effects on cell and tissue processes:
- Colforsin results in increased positive regulation of cell population proliferation, in Chick Embryo, Embryonic Germ Cells, Cells, Cultured (PMID 16584897)
